Diagram indicating the proposed regulation for activation/inhibition or nonconnection between rlmA and mpkA and the cell wall biosynthesis genes during cell wall stress induced by CR
Aspergillus fumigatus MADS-Box Transcription Factor rlmA Is Required for Regulation of the Cell Wall Integrity and Virulence. Marina Campos Rocha, et al. G3 (Bethesda). 2016 Sep;6(9):2983-3002. PMC5015955, F9

Diagram indicating the proposed regulation for activation/inhibition or nonconnection between rlmA and mpkA and the cell wall biosynthesis genes during cell wall stress induced by CR. midA is the mechanosensor primarily involved in sensing cell wall stress induced chitin-binding agents such as CR. The connection with the CWI pathway PkcA/Bck1-Mkk2-MpkA epistatic module is mediated by the guanine nucleotide exchange factor rom2 and the Rho GTPase rho1, which are involved in MpkA phosphorylation. The blue boxes indicate genes that respond to CR and are thus transcriptionally regulated. The green boxes indicate genes grouped in the category of poor/nonresponders to CR that results in limited or no transcriptional responses to CR. The orange boxes represent the negative responder genes (down-regulated) to CR. The symbols (+) and (−) shown in green or red indicate a regulatory consequence of rlmA and/or mpkA in positively or negatively regulating (respectively) transcription of target genes. Curved arrow indicates the positive feedback regulatory effect of rlmA in maintaining the MpkA phosphorylation during the CR-induced cell wall stress. Dashed lines indicate additional hypothetical signaling transduction mechanism. This diagram is based on data from this article (, , , and ), , , and . CR, congo red; CWI, cell wall integrity.

Possible Homo sapiens genes, matched automatically to the figure's text: NDUFAF7, MTG1, AGL, PRKCA, MAP2K2, MMP9
